A KEGG ortholog group

This ortholog is tRNA 5-(aminomethyl)-2-thiouridylate-methyltransferase.
KEGG ortholog K29205
Symbol: mnmM
EC: 2.1.1.61

Genes in model organisms:
* Arabidopsis thaliana (thale cress): AT1G16445
* Bacillus subtilis subsp. subtilis 168: ytqB
* Oryza sativa japonica (Japanese rice): OsJ_19168
